(3beta,12beta)-3,12-dihydroxydammar-24-en-20-yl beta-D-glucopyranoside (cpd35012) in ModelSEED biochemistry

formula C36H62O8, charge 0, mass 622.881; SMILES CC(C)=CCCC(C)(O[C@@H]1O[C@H](CO)[C@@H](O)[C@H](O)[C@H]1O)[C@H]1CC[C@]2(C)[C@@H]1[C@H](O)C[C@@H]1[C@@]3(C)CC[C@H](O)C(C)(C)[C@@H]3CC[C@]12C; InChIKey FVIZARNDLVOMSU-IRFFNABBSA-N

Synonyms: 20-(beta-D-glucopyranosyloxy)dammar-24-ene-3beta,12-diol; compound K; ginsenoside C-K

MetaCyc CPD-15450

Formed in:
- 2 H2O + ginsenoside Rd => 2 D-Glucose + (3beta,12beta)-3,12-dihydroxydammar-24-en-20-yl beta-D-glucopyranoside (rxn40688, EC 3.2.1.191, 3.2.1.z)
- H2O + ginsenoside F2 => D-Glucose + (3beta,12beta)-3,12-dihydroxydammar-24-en-20-yl beta-D-glucopyranoside (rxn41094, EC 3.2.1.193)
- 3 H2O + ginsenoside Rb1 => 3 D-Glucose + (3beta,12beta)-3,12-dihydroxydammar-24-en-20-yl beta-D-glucopyranoside (rxn47813)
- UDP-glucose + Protopanaxadiol <=> UDP + H+ + (3beta,12beta)-3,12-dihydroxydammar-24-en-20-yl beta-D-glucopyranoside (rxn48519)
Consumed in:
- UDP-glucose + (3beta,12beta)-3,12-dihydroxydammar-24-en-20-yl beta-D-glucopyranoside <=> UDP + H+ + ginsenoside F2 (rxn46266)